Pathways associated with nitrogen fixation in nodules of Caucasian clover
Mechanism of nodulation and nitrogen fixation in Caucasian clover (Trifolium ambiguum Bieb.) based on transcriptomics and proteomics analyses. Jiawei Liu, et al. Front Genet. 2025;16(NA). PMC12328194, F8

Pathways associated with nitrogen fixation in nodules of Caucasian clover. (A) Simplified model of nitrogen metabolic processes in Caucasian clover. (B) Simplified model diagram of phenylpropanoid biosynthesis and flavonoid biosynthesis in Caucasian clover. The red module expresses upregulation, the green module expresses downregulation, and the blue module indicates both up- and downregulation. Nrt, nitrate/nitrite transporter; GS, glutamine synthetase; FdGOGAT, glutamate synthase (ferredoxin); NADH-GOGAT, glutamate synthase (NADPH/NADH); CA, carbonic anhydrase; CYN, cyanate lyase; PAL, phenylalanine ammonia lyase; F3H, flavanone 3‐hydroxylase; COMT, caffeate/5‐hydroxyferulate 3‐O‐methyltransferase; CAD, cinnamyl alcohol dehydrogenase; REF, coniferyl-aldehyde dehydrogenase; HCT, hydroxycinnamoyl‐CoA shikimate/quinate hydroxycinnamoyl transferase; CCoAOMT, caffeoyl CoA 3‐O‐methyltransferase; CHS, chalcone synthase; CHI, chalcone isomerase

Possible Homo sapiens genes, matched automatically to the figure's text: COMT, CLC, CAD
